EC 4.2.1.175: (R)-3-(aryl)lactoyl-CoA dehydratase

Other names: (R)-phenyllactoyl-CoA dehydratase; aryllactyl-CoA dehydratase
Class: Lyases (EC 4.-.-.-) > Carbon-oxygen lyases (EC 4.2.-.-) > Hydro-lyases (EC 4.2.1.-)
Reaction catalysed:
- (R)-3-phenyllactoyl-CoA = (E)-cinnamoyl-CoA + H2O
- (R)-3-(4-hydroxyphenyl)lactoyl-CoA = (E)-4-coumaroyl-CoA + H2O
- (R)-3-(indol-3-yl)lactoyl-CoA = (E)-3-(indol-3-yl)acryloyl-CoA + H2O
Rhea reactions: (R)-3-phenyllactoyl-CoA = (E)-cinnamoyl-CoA + H2O (RHEA:38355); (R)-3-(4-hydroxyphenyl)lactoyl-CoA = (E)-4-coumaroyl-CoA + H2O (RHEA:60108); (R)-3-(indol-3-yl)lactoyl-CoA = (E)-3-(indol-3-yl)acryloyl-CoA + H2O (RHEA:60112)
Comments:
- The enzyme, found in some amino acid-fermenting anaerobic bacteria, participates in the fermentation pathways of L-phenylalanine, L-tyrosine, and L-tryptophan.
- It is a heterodimeric protein consisting of the FldB and FldC polypeptides, both of which contain an [4Fe-4S] cluster, and forms a complex with EC 2.8.3.17.
- In order to catalyze the reaction, the enzyme requires one high-energy electron that transiently reduces the electrophilic thiol ester carbonyl of the substrate to a nucleophilic ketyl radical anion, facilitating the elimination of the hydroxyl group.
- This electron, which is provided by by EC 5.6.1.9, needs to be supplied only once, before the first reaction takes place, as it is regenerated at the end of each reaction cycle.
- The enzyme acts on (R)-3-(aryl)lactoyl-CoAs produced by FldA, and regenerates the CoA donors used by that enzyme.
Cofactors recorded on its proteins: [4Fe-4S] cluster (2)
Pathways recorded on its proteins:
- Amino-acid degradation; L-phenylalanine degradation (2)

Swiss-Prot proteins (2 in 1 organisms):
- Clostridium sporogenes: fldB (Q93AL9), fldC (Q93AL8)
